(5R)-carbapenem-3-carboxylate synthase
EC 1.14.20.3
Class: Oxidoreductases > Acting on paired donors, with incorporation or reduction of molecular oxygen > With 2-oxoglutarate as one donor, and the other dehydrogenated
Systematic name: (3S,5S)-carbapenam-3-carboxylate,2-oxoglutarate:oxygen oxidoreductase (dehydrating)
Also called: carC (gene name)

Reaction:
- (3S,5S)-carbapenam-3-carboxylate + 2-oxoglutarate + O2 = (5R)-carbapen-2-em-3-carboxylate + succinate + CO2 + H2O

Reactions in KEGG:
- (3S,5S)-Carbapenam-3-carboxylic acid + 2-Oxoglutarate + Oxygen <=> (5R)-Carbapen-2-em-3-carboxylate + Succinate + CO2 + H2O (R10415)

Substrates:
- (3S,5S)-carbapenam-3-carboxylate; 2-oxoglutarate; O2

Products:
- (5R)-carbapen-2-em-3-carboxylate; succinate; CO2; H2O

Pathways:
- Carbapenem biosynthesis (map00332)
- Metabolic pathways (map01100)
- Biosynthesis of secondary metabolites (map01110)

Comment:
- Requires Fe2+. The enzyme is involved in the biosynthesis of the carbapenem beta-lactam antibiotic (5R)-carbapen-2-em-3-carboxylate in the bacterium Pectobacterium carotovorum. It catalyses a stereoinversion at C-5 and introduces a double bond between C-2 and C-3.

Orthologs:
- (5R)-carbapenem-3-carboxylate synthase (cpmC, carC, K18315)

History:
- EC 1.14.20.3 created 2013

References:
- Clifton IJ et al. Crystal structure of carbapenem synthase (CarC). J Biol Chem 278:20843-50 (2003) PMID:12611886
- Stapon A et al. Carbapenem biosynthesis: confirmation of stereochemical assignments and the role of CarC in the ring stereoinversion process from L-proline. J Am Chem Soc 125:8486-93 (2003) PMID:12848554
- Sleeman MC et al. Biosynthesis of carbapenem antibiotics: new carbapenam substrates for carbapenem synthase (CarC). Chembiochem 5:879-82 (2004) PMID:15174175
